Automatic matches of the figure's words to Homo sapiens gene names (unchecked): STRADA, PTEN, TSC1, TSC2, RHEB, EIF4E

Caption: Regulation of the mTOR signaling pathway. The serine-threonine protein kinase, mTOR, forms two complexes, mTORC1, which is rapamycin sensitive, and mTORC2 (not shown). The mTOR pathway activates downstream signaling mechanisms primarily involved in regulating protein synthesis related to multiple functions, such as cell growth and proliferation, as well as other processes that may relate directly to epileptogenesis. In turn, the mTOR pathway may be activated or inhibited by various physiological or pathological stimuli via various upstream signaling pathways and intermediary proteins (TSC1, TSC2, Rheb). AMPK - 5' adenosine monophosphate-activated protein kinase; eIF4E, elongation initiation factor 4E; ERK – extracellular-signal-regulated kinases; IGF - insulin growth factor; mTOR - mammalian target of rapamycin; PI3K - phosphoinositide-3 kinase; PTEN, phosphatase and tensin homolog on chromosome 10; Rheb - Ras homolog enriched in brain; STRADα – STE20-related kinase adapter alpha; S6 - ribosomal protein S6; S6K - ribosomal S6 kinase; TSC1 - tuberous sclerosis complex 1 protein; TSC2 - tuberous sclerosis complex 2 protein; 4E-BP1 - elongation factor 4E binding protein 1.
Paper: Mammalian Target of Rapamycin (mTOR) Inhibition: Potential for Antiseizure, Antiepileptogenic, and Epileptostatic Therapy. Robin C. C. Ryther, et al. Curr Neurol Neurosci Rep. ;12(4):10.1007/s11910-012-0276-5. PMC3875462, Figure 1
Pathway figure: Regulation of the mTOR signaling pathway
